MNXR170888: reaction in the MetaNetX namespace

Reaction: H(+) + glycolate + dGTP = N(2)-(1-hydroxy-2-oxoethyl)-dGTP + H2O
Mass and charge balanced.
Compounds:
- H(+) (MNXM1; mnx:PROTON), H, charge 1, SMILES [H+]
- glycolate (MNXM222; chebi:29805), C2H3O3, charge -1, SMILES O=C([O-])CO
- dGTP (MNXM344; chebi:61429), C10H12N5O13P3, charge -4, SMILES NC1=NC2=C(N=CN2[C@H]2C[C@H](O)[C@@H](COP(=O)([O-])OP(=O)([O-])OP(=O)([O-])[O-])O2)C(=O)N1
- N(2)-(1-hydroxy-2-oxoethyl)-dGTP (MNXM746498; chebi:141572), C12H14N5O15P3, charge -4, SMILES O=CC(O)NC1=NC2=C(N=CN2[C@H]2C[C@H](O)[C@@H](COP(=O)([O-])OP(=O)([O-])OP(=O)([O-])[O-])O2)C(=O)N1
- H2O (WATER; mnx:WATER), H2O, charge 0, SMILES [H]O[H]

The same reaction in each source database:
- Rhea 57248: N(2)-(1-hydroxy-2-oxoethyl)-dGTP + H2O = dGTP + glycolate + H(+)
